Rutin
Caenorhabditis elegans, Comparative Toxicogenomics Database, MeSH D012431

Effects on cell and tissue processes:
- Rutin inhibits the reaction [Copper results in decreased neuron cellular homeostasis], in Neurons, Muscles (PMID 37302585)
- Rutin inhibits the reaction [[zinc chloride co-treated with Copper] results in decreased neuron cellular homeostasis], in Neurons, Muscles (PMID 37302585)
- Rutin inhibits the reaction [zinc chloride results in decreased neuron cellular homeostasis], in Neurons, Muscles (PMID 37302585)
- Rutin inhibits the reaction [[Copper co-treated with zinc chloride] results in decreased neuron development], in Neurons, Muscles (PMID 37302585)
- Rutin inhibits the reaction [Copper results in decreased neuron development], in Neurons, Muscles (PMID 37302585)
- Rutin inhibits the reaction [zinc chloride results in decreased neuron development], in Neurons, Muscles (PMID 37302585)
